# S-adenosyl-L-methionine:6-hydroxymellein 6-O-methyltransferase
KEGG reaction R03934

[Equation]
S-Adenosyl-L-methionine + 6-Hydroxymellein <=> S-Adenosyl-L-homocysteine + 6-Methoxymellein

[Compounds]
  S-Adenosyl-L-methionine (C00019, C15H22N6O5S)
  S-Adenosyl-L-homocysteine (C00021, C14H20N6O5S)
  6-Hydroxymellein (C02379, C10H10O4)
  6-Methoxymellein (C02381, C11H12O4)

[Substrate-product pairs]
  S-Adenosyl-L-methionine / S-Adenosyl-L-homocysteine (RC00003)
  6-Hydroxymellein / 6-Methoxymellein (RC00392)

[Enzymes]
  6-hydroxymellein O-methyltransferase (EC 2.1.1.108)

[Cross-references]
  RHEA: 15204
